AKT1 inhibits EIF2AK3/PERK (Human).
GO-CAM causal activity model. Organism: Homo sapiens.
Gene products: AKT1, ATF4, EIF2AK3, EIF2S1

Activities in causal order:
1. protein serine/threonine kinase activity, enabled by AKT1 [sequence similarity: GO_REF:0000024]
   input: EIF2AK3 [GO_REF:0000024]
   part of: negative regulation of PERK-mediated unfolded protein response [GO_REF:0000024]
   directly negatively regulates (-) step 2 (EIF2AK3 eukaryotic translation initiation factor 2alpha kinase activity) [sequence similarity: GO_REF:0000024]

2. eukaryotic translation initiation factor 2alpha kinase activity, enabled by EIF2AK3 [direct assay: PMID 10026192, PMID 10677345]
   input: EIF2S1 [PMID 10026192, PMID 10677345]
   occurs in: endoplasmic reticulum membrane [GO_REF:0000024]
   part of: PERK-mediated unfolded protein response [PMID 25925385]
   directly negatively regulates (-) step 5 (EIF2S1 cap-dependent translation initiation factor activity) [direct assay: PMID 10026192, PMID 10677345]
   directly positively regulates (+) step 3 (EIF2S1 IRES-mediated translation initiation factor activity) [direct assay: PMID 10026192, PMID 10677345]

3. IRES-mediated translation initiation factor activity, enabled by EIF2S1 [direct assay: PMID 16289705]
   input: ATF4 [PMID 31023583]
   occurs in: cytosol [GO_REF:0000024]
   part of: translational initiation (part of PERK-mediated unfolded protein response) [PMID 16289705]
   indirectly positively regulates (+) step 4 (ATF4 DNA-binding transcription factor activity) [direct assay: PMID 16289705]

4. DNA-binding transcription factor activity, enabled by ATF4 [direct assay: PMID 11960987, PMID 15109498, PMID 23123191, PMID 32132707]
   occurs in: nucleus [PMID 23123191]
   part of: PERK-mediated unfolded protein response [PMID 31023583]

5. cap-dependent translation initiation factor activity, enabled by EIF2S1 [direct assay: PMID 16289705]
   occurs in: cytosol [GO_REF:0000024]
   part of: translational initiation [PMID 16289705]